The de novo purine nucleotide biosynthesis pathway
The Major Facilitative Folate Transporters Solute Carrier 19A1 and Solute Carrier 46A1: Biology and Role in Antifolate Chemotherapy of Cancer. Larry H. Matherly, et al. Drug Metab Dispos. 2014 Apr;42(4):632-649. PMC3965896, Fig. 6

The de novo purine nucleotide biosynthesis pathway. The 10 steps from PRPP to inosine monophosphate (IMP) are shown. Antifolate drugs that inhibit the folate-dependent enzymes, GARFTase and AICARFTase, are noted in red, as described in the text. AIR, aminoimidazole ribonucleotide; CAIR, carboxyaminoimidazole ribonucleotide; FAICAR, formyl 5-aminoimidazole-4-carboxamide ribonucleotide; FGAM, N-formylglycinamidine ribonucleotide; FGAR, formyl glycinamide ribonucleotide; GAR, β-glycinamide ribonucleotide; SAICAR, 5-aminoimidazole-4-(N-succinylocarboxamide).
